NrdR regulon
Geobacillus kaustophilus HTA426, RegPrecise 3

Biological process: Deoxyribonucleotide biosynthesis
Effector: Deoxyribonucleotides
Regulator family: NrdR
Regulator locus tag: GK2723
Regulog: NrdR - Bacillales
Regulator type: Transcription factor
Regulation mode: repressor
Size: 3 genes in 2 operons
Method: comparative genomics reconstruction; positions are relative to the first gene's start codon

Regulated operons:
- nrdA-nrdB. Sites: CTACTATATATTGTTT at -291 (score 5.3); CAACTATATATCGTTG at -260 (score 4.2). Genes: nrdA (GK0911): Ribonucleotide reductase of class Ia (aerobic), alpha subunit (EC 1.17.4.1); nrdB (GK0912): Ribonucleotide reductase of class Ia (aerobic), beta subunit (EC 1.17.4.1).
- nrdZ. Sites: TAACAATATATAGTAT at -135 (score 5.5); ATACTATATATTGTTT at -102 (score 5.8). Genes: nrdZ (GK2419): Ribonucleotide reductase of class II (coenzyme B12-dependent) (EC 1.17.4.1).
